Reaction: 7alpha-hydroxyandrost-4-ene-3,17-dione (MNXM6138) + Oxidized flavoprotein (MNXM729105) + H2O (WATER) = Reduced flavoprotein (MNXM728241) + androst-4-ene-3,17-dione (MNXM730402) + O2 (MNXM735438)
Not balanced or not checked.
Compounds:
- 7alpha-hydroxyandrost-4-ene-3,17-dione (MNXM6138; chebi:27768), C19H26O3, charge 0, SMILES C[C@]12CCC(=O)C=C1C[C@@H](O)[C@@H]1[C@@H]2CC[C@]2(C)C(=O)CC[C@@H]12
- Oxidized flavoprotein (MNXM729105; seedM:cpd12264)
- H2O (WATER; mnx:WATER), H2O, charge 0, SMILES [H]O[H]
- Reduced flavoprotein (MNXM728241; seedM:cpd12238)
- androst-4-ene-3,17-dione (MNXM730402; chebi:16422), C19H26O2, charge 0, SMILES C[C@]12CCC(=O)C=C1CC[C@@H]1[C@@H]2CC[C@]2(C)C(=O)CC[C@@H]12
- O2 (MNXM735438; chebi:15379), O2, charge 0, SMILES O=O

The same reaction in each source database:
- ModelSEED: O2 + Androstenedione + Reduced flavoprotein = H2O + 7alpha-Hydroxyandrostenedione + Oxidized flavoprotein

Names: Androstenedione 7alpha-hydroxylase; R01842; unspecific monooxygenase
EC numbers: 1.14.14.1 (unspecific monooxygenase)
Source identifiers: ModelSEED rxn14289
MetaNetX MNXR147448
